MIBiG BGC0000935: esmeraldin

Organism: Streptomyces antibioticus (NCBI taxon 1890)
Biosynthetic class: other, aminocoumarin; PKS
Locus: JF417969.1. Evidence linking the locus to the compound: Knock-out studies
Annotation: completeness partial, quality questionable.

The esmeraldin biosynthetic gene cluster was identified on a dispensable giant plasmid.

Compounds
- esmeraldin: C38H28N4O7, 652.1958 Da; moieties phenazine, 6-methylsalicylic acid; SMILES CC1C2=C3C(=CC=C2)NC4=C(C=CC=C4N3C5=C1C6=NC7=C(C=CC=C7N=C6C(=C5)C(=O)O)C(C)OC(=O)C8=C(C=CC=C8O)C)C(=O)O; bioactivity: pigment; database ids pubchem:443757

Assembly line
Module 1 on esmB4 (PKS modular): ketosynthase - acyltransferase - ACP

Genes, in cluster order
- esmT3 (AFB35615.1): Integrin-like protein
- esmT4 (AFB35616.1): Transcriptional regulation. predicted role: regulatory
- esmT5 (AFB35617.1): Exporter. predicted role: transport
- esmA1 (AFB35618.1): AOCHC dimerization. predicted role: biosynthetic; domains phzB
- esmH1 (AFB35619.1): Hypothetical. predicted role: biosynthetic, additional; domains thio_amide
- esmA2 (AFB35620.1): EsmA2
- esmB2 (AFB35621.1): EsmB2. predicted role: biosynthetic, additional; domains Aldedh
- esmB1 (AFB35623.1): EsmB1. predicted role: biosynthetic, additional; domain order AMP-binding
- esmT1 (AFB35624.1): EsmT1
- esmA3 (AFB35622.1): EsmA3
- esmT2 (AFB35625.1): EsmT2. predicted role: regulatory
- esmA5 (AFB35626.1): EsmA5. predicted role: biosynthetic, additional
- esmA4 (AFB35627.1): EsmA4. predicted role: biosynthetic, additional
- esmD3 (AFB35628.1): EsmD3. predicted role: biosynthetic, additional; domain order PP-binding
- esmD2 (AFB35629.1): EsmD2. predicted role: biosynthetic, additional; domain order AMP-binding
- esmD1 (AFB35630.1): EsmD1. predicted role: biosynthetic; domains ksIII
- esmA8 (AFB35631.1): EsmA8
- esmA7 (AFB35632.1): EsmA7
- esmA6 (AFB35633.1): EsmA6
- esmB3 (AFB35634.1): EsmB3. predicted role: biosynthetic, additional; domain order PCP
- esmB4 (AFB35635.1): EsmB4. predicted role: biosynthetic; domain order PKS_KS(Hybrid-KS) - PCP
- esmB5 (AFB35636.1): EsmB5. predicted role: biosynthetic, additional; domain order Thioesterase
- esmC (AFB35637.1): EsmC. predicted role: biosynthetic, additional
- esmH2 (AFB35638.1): EsmH2
- esmT6 (AFB35639.1): EsmT6. predicted role: regulatory

References: PMID 22999880